STM_v1_0: Inorganic Ion Transport and Metabolism
Organism: Salmonella enterica subsp. enterica serovar Typhimurium str. LT2
135 reactions and 83 genes.

1. Aerobactin reductase (ARBTNR1)
   2 Aerobactin + FADH2 => 2 Aerobactin minus Fe3 + FAD + 2 Fe2+ + 2 H+  (cytosol)

2. Aerobactin secretion (to periplasm) (ARBTNtpp)
   Aerobactin minus Fe3 [cytosol] + H+ [periplasm] => Aerobactin minus Fe3 [periplasm] + H+ [cytosol]

3. Aerobactin reductase (ARBTNR2)
   2 Aerobactin + Reduced FMN => 2 Aerobactin minus Fe3 + 2 Fe2+ + FMN + 2 H+  (cytosol)

4. Aerobactin reductase (ARBTNR3)
   2 Aerobactin + Reduced riboflavin => 2 Aerobactin minus Fe3 + 2 Fe2+ + 2 H+ + Riboflavin  (cytosol)

5. Aerobactin Fe-loading reaction (spontaneous) (ARBTNexs)
   Aerobactin minus Fe3 + Iron (Fe3+) => Aerobactin  (extracellular space)
   Genes: none (spontaneous)

6. Calcium (Ca+2) transport out via proton antiport (periplasm) (CA2t3pp)
   Calcium [cytosol] + H+ [periplasm] => Calcium [periplasm] + H+ [cytosol]
   Genes: chaA [STM1771]

7. Calcium / sodium antiporter (1:1) (CAt6pp)
   Calcium [cytosol] + Sodium [periplasm] <=> Calcium [periplasm] + Sodium [cytosol]
   Genes: yrbG [STM3314]

8. Chloride transport out via proton antiport (2:1) (periplasm) (CLt3_2pp)
   2 Chloride [periplasm] + H+ [cytosol] => 2 Chloride [cytosol] + H+ [periplasm]
   Genes: yadQ [STM0203] or STM1490

9. Coprogen(Fe(III)) reductase (CPGNR1)
   2 Coprogen + FADH2 => 2 Coprogen unloaded (no Fe(III)) + FAD + 2 Fe2+ + 2 H+  (cytosol)

10. Coprogen unloaded secretion (CPGNUtpp)
   Coprogen unloaded (no Fe(III)) [cytosol] + H+ [periplasm] => Coprogen unloaded (no Fe(III)) [periplasm] + H+ [cytosol]

11. Coprogen unloaded secretion (extracellular) (CPGNUtex)
   Coprogen unloaded (no Fe(III)) [periplasm] + H+ [periplasm] => Coprogen unloaded (no Fe(III)) [extracellular space] + H+ [cytosol]

12. Coprogen Fe-loading reaction (spontaneaous) (CPGNexs)
   Coprogen unloaded (no Fe(III)) + Iron (Fe3+) => Coprogen  (extracellular space)
   Genes: none (spontaneous)

13. Coprogen(Fe(III)) reductase (CPGNR2)
   2 Coprogen + Reduced FMN => 2 Coprogen unloaded (no Fe(III)) + 2 Fe2+ + FMN + 2 H+  (cytosol)

14. Coprogen(Fe(III)) reductase (CPGNR3)
   2 Coprogen + Reduced riboflavin => 2 Coprogen unloaded (no Fe(III)) + 2 Fe2+ + 2 H+ + Riboflavin  (cytosol)

15. Copper (Cu +1) ABC transporter (periplasm) (CU1abcpp), EC 3.6.3.54
   ATP [cytosol] + Cu+ [cytosol] + H2O [cytosol] => ADP [cytosol] + Cu+ [periplasm] + H+ [cytosol] + Phosphate [cytosol]
   Genes: copA [STM0498]

16. Cuprous Oxidase (Cu+1) (CU1Opp), EC 1.16.3
   4 Cu+ + 4 H+ + O2 => 4 Copper + 2 H2O  (periplasm)
   Genes: cueO [STM0168]

17. Copper transport in via permease (no H+) (CU2tpp)
   Copper [periplasm] => Copper [cytosol]
   Genes: ygiE [STM3190]

18. Copper (Cu+2) ABC transporter (periplasm) (CU2abcpp), EC 3.6.3.4
   ATP [cytosol] + Copper [cytosol] + H2O [cytosol] => ADP [cytosol] + Copper [periplasm] + H+ [cytosol] + Phosphate [cytosol]
   Genes: zntA [STM3576]

19. Gold Au 1 ABC transporter periplasm (AU1abcpp)
   ATP [cytosol] + Gold-Au [cytosol] + H2O [cytosol] => ADP [cytosol] + Gold-Au [periplasm] + H+ [cytosol] + Phosphate [cytosol]
   Genes: STM0353

20. Cyanide sulfurtransferase (periplasmic) (CYANSTpp), EC 2.8.1.1
   Hydrogen cyanide + Thiosulfate => H+ + Sulfite + Thiocyanate  (periplasm)
   Genes: pspE [STM1686]

21. Iron (II) transport in via proton symport (periplasm) (FE2t2pp)
   Fe2+ [periplasm] + H+ [periplasm] => Fe2+ [cytosol] + H+ [cytosol]
   Genes: mntH [STM2408]

22. Iron (+2) transport in via permease (no H+) (FE2tpp)
   Fe2+ [periplasm] => Fe2+ [cytosol]
   Genes: ygiE [STM3190]

23. Ferric 2,3-dihydroxybenzoylserine transport via ABC system (periplasm) (FE3DHBZSabcpp)
   ATP [cytosol] + Ferric 2,3-dihydroxybenzoylserine [periplasm] + H2O [cytosol] => ADP [cytosol] + Ferric 2,3-dihydroxybenzoylserine [cytosol] + H+ [cytosol] + Phosphate [cytosol]
   Genes: fepB [STM0594] and fepC [STM0590] and fepD [STM0592] and fepG [STM0591]

24. Release of Fe(III) from ferric 2,3-dihydroxybenzoylserine (FE3DHBZR)
   Ferric 2,3-dihydroxybenzoylserine => 2,3-dihydroxybenzoylserine + Iron (Fe3+)  (cytosol)

25. Ferrichrome transport via ABC system (periplasm) (FECRMabcpp), EC 3.6.3.34
   ATP [cytosol] + Ferrichrome [periplasm] + H2O [cytosol] => ADP [cytosol] + Ferrichrome [cytosol] + H+ [cytosol] + Phosphate [cytosol]
   Genes: fhuB [STM0194] and fhuC [STM0192] and fhuD [STM0193]

26. Ferrichrome reductase (FECRMR1)
   FADH2 + 2 Ferrichrome => FAD + 2 Fe2+ + 2 Ferrichrome minus Fe(III) + 2 H+  (cytosol)

27. Ferrichrome (minus Fe) secretion (to periplasm) (FECRMUtpp)
   Ferrichrome minus Fe(III) [cytosol] + H+ [periplasm] => Ferrichrome minus Fe(III) [periplasm] + H+ [cytosol]

28. Ferrichrome (minus Fe) secretion (to extracellular) (FECRMUtex)
   Ferrichrome minus Fe(III) [periplasm] + H+ [periplasm] => Ferrichrome minus Fe(III) [extracellular space] + H+ [cytosol]

29. Ferrichrome Fe(III)-loading reaction (spontaneous) (FECRMexs)
   Iron (Fe3+) + Ferrichrome minus Fe(III) => Ferrichrome  (extracellular space)
   Genes: none (spontaneous)

30. Ferrichrome reductase (FECRMR2)
   2 Ferrichrome + Reduced FMN => 2 Fe2+ + 2 Ferrichrome minus Fe(III) + FMN + 2 H+  (cytosol)

31. Ferrichrome reductase (FECRMR3)
   2 Ferrichrome + Reduced riboflavin => 2 Fe2+ + 2 Ferrichrome minus Fe(III) + 2 H+ + Riboflavin  (cytosol)

32. Fe-enterobactin transport via ABC system (periplasm) (FEENTERabcpp), EC 3.6.3.34
   ATP [cytosol] + Fe-enterobactin [periplasm] + H2O [cytosol] => ADP [cytosol] + Fe-enterobactin [cytosol] + H+ [cytosol] + Phosphate [cytosol]
   Genes: fepB [STM0594] and fepC [STM0590] and fepD [STM0592] and fepG [STM0591]

33. Fe-enterobactin reduction (Fe(III)-unloading) (FEENTERR3)
   2 Fe-enterobactin + Reduced riboflavin => 2 Enterochelin + 2 Fe2+ + 2 H+ + Riboflavin  (cytosol)
   Genes: fes [STM0586]

34. Enterobactin hydrolase (ENTERH)
   Enterochelin + H2O => 2-3-dihydroxybenzoylserine trimer  (cytosol)
   Genes: iroD [STM2775] or fes [STM0586]

35. 23DHBS polymer hydrolase (DHBZS3H)
   2-3-dihydroxybenzoylserine trimer + H2O => 2-3-dihydroxybenzoylserine dimer + 2,3-dihydroxybenzoylserine  (cytosol)
   Genes: iroD [STM2775] or fes [STM0586]

36. 23DHBS polymer hydrolase (DHBZS2H)
   2-3-dihydroxybenzoylserine dimer + H2O => 2 2,3-dihydroxybenzoylserine  (cytosol)
   Genes: iroD [STM2775] or fes [STM0586]

37. Glycosyl transferase (ENTERGLCT1)
   Enterochelin + UDPglucose => Enterobactin monoglycosylated + H+ + UDP  (cytosol)
   Genes: iroB [STM2773]

38. Glycosyl transferase (ENTERGLCT2)
   Enterobactin monoglycosylated + UDPglucose => H+ + Salmochelin-S4 + UDP  (cytosol)
   Genes: iroB [STM2773]

39. Fe-enterobactin reduction (Fe(III)-unloading) (FEENTERR1)
   FADH2 + 2 Fe-enterobactin => 2 Enterochelin + FAD + 2 Fe2+ + 2 H+  (cytosol)
   Genes: fes [STM0586]

40. Fe-enterobactin reduction (Fe(III)-unloading) (FEENTERR2)
   2 Fe-enterobactin + Reduced FMN => 2 Enterochelin + 2 Fe2+ + FMN + 2 H+  (cytosol)
   Genes: fes [STM0586]

41. Ferroxamine transport via ABC system (periplasm) (FEOXAMabcpp)
   ATP [cytosol] + Generic ferrioxamine-Fe-III [periplasm] + H2O [cytosol] => ADP [cytosol] + Generic ferrioxamine-Fe-III [cytosol] + H+ [cytosol] + Phosphate [cytosol]
   Genes: fhuB [STM0194] and fhuC [STM0192] and fhuD [STM0193]

42. Ferroxamine reductase (FEOXAMR1)
   FADH2 + 2 Generic ferrioxamine-Fe-III => FAD + 2 Fe2+ + 2 Ferroxamine minus Fe(3) + 2 H+  (cytosol)
   Genes: ubiB [STM3979]

43. Ferroxamine (minus Fe3) secretion (to periplasm) (FEOXAMUtpp)
   Ferroxamine minus Fe(3) [cytosol] + H+ [periplasm] => Ferroxamine minus Fe(3) [periplasm] + H+ [cytosol]

44. Ferroxamine (minus Fe3) secretion (to extracellular) (FEOXAMUtex)
   Ferroxamine minus Fe(3) [periplasm] + H+ [periplasm] => Ferroxamine minus Fe(3) [extracellular space] + H+ [cytosol]

45. Ferroxamine Fe3-loading reaction (spontaneous) (FEOXAMexs)
   Iron (Fe3+) + Ferroxamine minus Fe(3) => Generic ferrioxamine-Fe-III  (extracellular space)
   Genes: none (spontaneous)

46. Ferroxamine reductase (FEOXAMR2)
   2 Generic ferrioxamine-Fe-III + Reduced FMN => 2 Fe2+ + 2 Ferroxamine minus Fe(3) + FMN + 2 H+  (cytosol)
   Genes: ubiB [STM3979]

47. Ferroxamine reductase (FEOXAMR3)
   2 Generic ferrioxamine-Fe-III + Reduced riboflavin => 2 Fe2+ + 2 Ferroxamine minus Fe(3) + 2 H+ + Riboflavin  (cytosol)
   Genes: ubiB [STM3979]

48. Ferroxidase (FEROpp), EC 1.16.3.1
   4 Fe2+ + 4 H+ + O2 => 4 Iron (Fe3+) + 2 H2O  (periplasm)
   Genes: cueO [STM0168]

49. Hydrogen sulfide oxidation (H2SO)
   Hydrogen sulfide + 2 O2 => 2 H+ + Sulfate  (cytosol)

50. Mercury (Hg+2) ABC transporter (periplasm) (HG2abcpp)
   ATP [cytosol] + H2O [cytosol] + Mercury charged 2 [cytosol] => ADP [cytosol] + H+ [cytosol] + Mercury charged 2 [periplasm] + Phosphate [cytosol]
   Genes: zntA [STM3576]

51. Magnesium (Mg+2) transport in/out via proton antiport (periplasm) (MG2t3_2pp)
   2 H+ [cytosol] + Magnesium [periplasm] <=> 2 H+ [periplasm] + Magnesium [cytosol]

52. Magnesium (+2) transport in via diffusion (MG2tpp)
   Magnesium [periplasm] => Magnesium [cytosol]
   Genes: corA [STM3952]

53. Sodium proton antiporter (H:NA is 1.5) (periplasm) (NAt3_1p5pp)
   3 H+ [periplasm] + 2 Sodium [cytosol] => 3 H+ [cytosol] + 2 Sodium [periplasm]
   Genes: nhaB [STM1806]

54. Sodium proton antiporter (H:NA is 2) (periplasm) (NAt3_2pp)
   2 H+ [periplasm] + Sodium [cytosol] => 2 H+ [cytosol] + Sodium [periplasm]
   Genes: nhaA [STM0039]

55. Molybdate transport via ABC system (periplasm) (MOBDabcpp), EC 3.6.3.29
   ATP [cytosol] + H2O [cytosol] + Molybdate [periplasm] => ADP [cytosol] + H+ [cytosol] + Molybdate [cytosol] + Phosphate [cytosol]
   Genes: (cysA [STM2441] and cysP [STM2444] and cysU [STM2443] and cysW [STM2442]) or (modA [STM0781] and modB [STM0782] and modC [STM0783]) or (cysA [STM2441] and cysU [STM2443] and cysW [STM2442] and sbp [STM4063])

56. Ammonia reversible transport (periplasm) (NH4tpp)
   Ammonium [periplasm] <=> Ammonium [cytosol]
   Genes: amtB [STM0463] (can also be spontaneous)

57. Nitrious oxide transport (diffusion) (N2Otpp)
   Nitrous oxide [periplasm] <=> Nitrous oxide [cytosol]
   Genes: none (spontaneous)

58. NO transport (diffusion) (NOtpp)
   Nitric oxide [periplasm] <=> Nitric oxide [cytosol]
   Genes: none (spontaneous)

59. O2 transport via diffusion (periplasm) (O2tpp)
   O2 [periplasm] <=> O2 [cytosol]
   Genes: none (spontaneous)

60. Phosphate reversible transport via symport (periplasm) (PIt2rpp)
   H+ [periplasm] + Phosphate [periplasm] <=> H+ [cytosol] + Phosphate [cytosol]
   Genes: pitA [STM3589]

61. Phosphate transport via ABC system (uptake, periplasm) (PIuabcpp), EC 3.6.3.27
   ATP [cytosol] + H2O [cytosol] + Phosphate [periplasm] => ADP [cytosol] + H+ [cytosol] + 2 Phosphate [cytosol]
   Genes: pstA [STM3855] and pstB [STM3854] and pstC [STM3856] and pstS [STM3857]

62. Tungstate transport via ABC system (periplasm) (TUNGSabcpp), EC 3.6.3.55
   ATP [cytosol] + H2O [cytosol] + Tungstate [periplasm] => ADP [cytosol] + H+ [cytosol] + Phosphate [cytosol] + Tungstate [cytosol]
   Genes: modA [STM0781] and modB [STM0782] and modC [STM0783]

63. SO2 transport via diffusion (periplasm) (SO2tpp)
   Sulfur dioxide [periplasm] <=> Sulfur dioxide [cytosol]
   Genes: none (spontaneous)

64. Thiosulfate transport via ABC system (periplasm) (TSULabcpp), EC 3.6.3.25
   ATP [cytosol] + H2O [cytosol] + Thiosulfate [periplasm] => ADP [cytosol] + H+ [cytosol] + Phosphate [cytosol] + Thiosulfate [cytosol]
   Genes: (cysA [STM2441] and cysP [STM2444] and cysU [STM2443] and cysW [STM2442]) or (cysA [STM2441] and cysU [STM2443] and cysW [STM2442] and sbp [STM4063])

65. Sulfate transport via ABC system (periplasm) (SULabcpp), EC 3.6.3.25
   ATP [cytosol] + H2O [cytosol] + Sulfate [periplasm] => ADP [cytosol] + H+ [cytosol] + Phosphate [cytosol] + Sulfate [cytosol]
   Genes: (cysA [STM2441] and cysU [STM2443] and cysW [STM2442] and sbp [STM4063]) or (modA [STM0781] and modB [STM0782] and modC [STM0783]) or (cysA [STM2441] and cysP [STM2444] and cysU [STM2443] and cysW [STM2442])

66. Salmochelin S4 Fe III transport via ABC system periplasm (SALCHS4FEabcpp)
   ATP [cytosol] + H2O [cytosol] + Salmochelin-S4-Fe-III [periplasm] => ADP [cytosol] + H+ [cytosol] + Phosphate [cytosol] + Salmochelin-S4-Fe-III [cytosol]
   Genes: fepB [STM0594] and fepC [STM0590] and fepD [STM0592] and fepG [STM0591]

67. Salmochelin S4 Fe III reduction Fe III unloading (SALCHS4FER1)
   FADH2 + 2 Salmochelin-S4-Fe-III => FAD + 2 Fe2+ + 2 H+ + 2 Salmochelin-S4  (cytosol)
   Genes: iroD [STM2775]

68. Salmochelin S4 Fe III reduction Fe III unloading (SALCHS4FER2)
   Reduced FMN + 2 Salmochelin-S4-Fe-III => 2 Fe2+ + FMN + 2 H+ + 2 Salmochelin-S4  (cytosol)
   Genes: iroD [STM2775]

69. Salmochelin S4 Fe III reduction Fe III unloading (SALCHS4FER3)
   Reduced riboflavin + 2 Salmochelin-S4-Fe-III => 2 Fe2+ + 2 H+ + Riboflavin + 2 Salmochelin-S4  (cytosol)
   Genes: iroD [STM2775]

70. Salmochelin S4 transport secretion periplasm (SALCHS4tex)
   H+ [periplasm] + Salmochelin-S4 [periplasm] => H+ [cytosol] + Salmochelin-S4 [extracellular space]

71. Salmochelin S4 Fe III binding spontaneous (SALCHS4FEexs)
   Iron (Fe3+) + Salmochelin-S4 => Salmochelin-S4-Fe-III  (extracellular space)
   Genes: none (spontaneous)

72. Sodium transport out via proton antiport (cytoplasm to periplasm) (NAt3pp)
   H+ [periplasm] + Sodium [cytosol] => H+ [cytosol] + Sodium [periplasm]
   Genes: mdfA [STM0866] or chaA [STM1771] or STM1556

73. Iron (II) transport via ABC system (periplasm) (FE2abcpp)
   ATP [cytosol] + Fe2+ [periplasm] + H2O [cytosol] => ADP [cytosol] + Fe2+ [cytosol] + H+ [cytosol] + Phosphate [cytosol]
   Genes: feoB [STM3506] or (sitA [STM2861] and sitB [STM2862] and sitC [STM2863] and sitD [STM2864])

74. Magnesium (Mg+2) ABC transporter (ubtake, periplasm) (MG2uabcpp), EC 3.6.3.2
   ATP [cytosol] + H2O [cytosol] + Magnesium [periplasm] => ADP [cytosol] + H+ [cytosol] + Magnesium [cytosol] + Phosphate [cytosol]
   Genes: mgtA [STM4456] or mgtB [STM3763]

75. Enterobactin hydrolase (ENTERHpp)
   Enterochelin [periplasm] + H2O [cytosol] => 2-3-dihydroxybenzoylserine trimer [periplasm]
   Genes: iroE [STM2776]

76. 23dhbsz secretion (DHBSZ3tex)
   2-3-dihydroxybenzoylserine trimer [periplasm] => 2-3-dihydroxybenzoylserine trimer [extracellular space]

77. 23dhbsz3 Fe III sequestration (DHBSZ3FEexs)
   2-3-dihydroxybenzoylserine trimer + Iron (Fe3+) => 2-3-dihydroxybenzoylserine trimer-Fe-III  (extracellular space)
   Genes: none (spontaneous)

78. 23dhbsz3  Fe III import (DHBSZ3FEtonex)
   2-3-dihydroxybenzoylserine trimer-Fe-III [extracellular space] + H+ [periplasm] => 2-3-dihydroxybenzoylserine trimer-Fe-III [periplasm] + H+ [cytosol]
   Genes: (cirA [STM2199] or fepA [STM0585] or iroN [STM2777]) and (tonB [STM1737] and exbB [STM3159] and exbD [STM3158])

79. 23dhbsz3 Fe III transport via ABC system periplasm (DHBSZ3FEabcpp)
   ATP [cytosol] + 2-3-dihydroxybenzoylserine trimer-Fe-III [periplasm] + H2O [cytosol] => ADP [cytosol] + 2-3-dihydroxybenzoylserine trimer-Fe-III [cytosol] + H+ [cytosol] + Phosphate [cytosol]

80. Fe3dhbzs3 Fe III reduction and offloading (FEDHBZS3R1)
   FADH2 + 2 2-3-dihydroxybenzoylserine trimer-Fe-III => 2 2-3-dihydroxybenzoylserine trimer + FAD + 2 Fe2+ + 2 H+  (cytosol)
   Genes: iroD [STM2775] or fes [STM0586]

81. Fe3dhbzs3 Fe III reduction and offloading (FEDHBZS3R2)
   2 2-3-dihydroxybenzoylserine trimer-Fe-III + Reduced FMN => 2 2-3-dihydroxybenzoylserine trimer + 2 Fe2+ + FMN + 2 H+  (cytosol)
   Genes: iroD [STM2775] or fes [STM0586]

82. Fe3dhbzs3 Fe III reduction and offloading (FEDHBZS3R3)
   2 2-3-dihydroxybenzoylserine trimer-Fe-III + Reduced riboflavin => 2 2-3-dihydroxybenzoylserine trimer + 2 Fe2+ + 2 H+ + Riboflavin  (cytosol)
   Genes: iroD [STM2775] or fes [STM0586]

83. Salmochelin s4 hydrolase (SALCHS4Hpp)
   H2O + Salmochelin-S4 => Salmochelin-S2  (periplasm)
   Genes: iroE [STM2776]

84. Salmochelin s2 secretion (SALCHS2tex)
   Salmochelin-S2 [periplasm] => Salmochelin-S2 [extracellular space]

85. Salmochelin s2 Fe III sequestration (SALCHS2FEexs)
   Iron (Fe3+) + Salmochelin-S2 => Salmochelin-S2-Fe-III  (extracellular space)
   Genes: none (spontaneous)

86. Salmochelin s2 Fe III import (SALCHS2FEtonex)
   H+ [periplasm] + Salmochelin-S2-Fe-III [extracellular space] => H+ [cytosol] + Salmochelin-S2-Fe-III [periplasm]
   Genes: iroN [STM2777]

87. Salmochelin s2 Fe III transport via ABC system periplasm (SALCHS2FEabcpp)
   ATP [cytosol] + H2O [cytosol] + Salmochelin-S2-Fe-III [periplasm] => ADP [cytosol] + H+ [cytosol] + Phosphate [cytosol] + Salmochelin-S2-Fe-III [cytosol]
   Genes: fepB [STM0594] and fepC [STM0590] and fepD [STM0592] and fepG [STM0591]

88. Salmochelin s2 Fe III reduction and offloading (SALCHS2FER1)
   FADH2 + 2 Salmochelin-S2-Fe-III => FAD + 2 Fe2+ + 2 H+ + 2 Salmochelin-S2  (cytosol)
   Genes: iroD [STM2775]

89. Salmochelin s2 hydrolase (SALCHS2H)
   H2O + Salmochelin-S2 => Salmochelin-S1 + Salmochelin-SX  (cytosol)
   Genes: iroD [STM2775]

90. Salmochelin s1 hydrolase (SALCHS1H)
   H2O + Salmochelin-S1 => 2,3-dihydroxybenzoylserine + Salmochelin-SX  (cytosol)
   Genes: iroD [STM2775]

91. Salmochelin s2 Fe III reduction and offloading (SALCHS2FER2)
   Reduced FMN + 2 Salmochelin-S2-Fe-III => 2 Fe2+ + FMN + 2 H+ + 2 Salmochelin-S2  (cytosol)
   Genes: iroD [STM2775]

92. Salmochelin s2 Fe III reduction and offloading (SALCHS2FER3)
   Reduced riboflavin + 2 Salmochelin-S2-Fe-III => 2 Fe2+ + 2 H+ + Riboflavin + 2 Salmochelin-S2  (cytosol)
   Genes: iroD [STM2775]

93. Ferric-dicitrate transport via ABC system (periplasm) (FE3HOXabcpp)
   ATP [cytosol] + Fe(III)hydroxamate [periplasm] + H2O [cytosol] => ADP [cytosol] + Fe(III)hydroxamate [cytosol] + H+ [cytosol] + Phosphate [cytosol]
   Genes: fhuB [STM0194] and fhuC [STM0192] and fhuD [STM0193]

94. Fe(III)hydroxamate reductase (FE3HOXR1)
   FADH2 + 2 Fe(III)hydroxamate => FAD + 2 Fe2+ + 2 Fe(III)hydoxamate, unloaded + 2 H+  (cytosol)

95. Fe(III)hydroxamate unloaded secretion (FE3HOXUtex)
   Fe(III)hydoxamate, unloaded [cytosol] + H+ [periplasm] => Fe(III)hydoxamate, unloaded [periplasm] + H+ [cytosol]

96. Fe(III)hydroxamate unloaded secretion (extracellular) (FE3HOXUtpp)
   Fe(III)hydoxamate, unloaded [periplasm] + H+ [periplasm] => Fe(III)hydoxamate, unloaded [extracellular space] + H+ [cytosol]

97. Fe(III) hydroxamate Fe-loading reaction (spontaneaous) (FE3HOXexs)
   Iron (Fe3+) + Fe(III)hydoxamate, unloaded => Fe(III)hydroxamate  (extracellular space)
   Genes: none (spontaneous)

98. Fe(III)hydroxamate reductase (FE3HOXR2)
   2 Fe(III)hydroxamate + Reduced FMN => 2 Fe2+ + 2 Fe(III)hydoxamate, unloaded + FMN + 2 H+  (cytosol)

99. Fe(III)hydroxamate reductase (FE3HOXR3)
   2 Fe(III)hydroxamate + Reduced riboflavin => 2 Fe2+ + 2 Fe(III)hydoxamate, unloaded + 2 H+ + Riboflavin  (cytosol)

100. Salmochelin s4 fe3 hydrolase (SALCHS4FEHpp)
   H2O + Salmochelin-S4-Fe-III => Salmochelin-S2-Fe-III  (periplasm)
   Genes: iroE [STM2776]

101. Enterochelin transport (secretion periplasm) (FEENTERtex)
   Enterochelin [periplasm] + H+ [periplasm] => Enterochelin [extracellular space] + H+ [cytosol]
   Genes: tolC [STM3186]

102. Enterobactin Fe(III) binding (spontaneous) (FEENTERexs)
   Enterochelin + Iron (Fe3+) => Fe-enterobactin  (extracellular space)
   Genes: none (spontaneous)

103. Ferrioxamine Fe III reduction and offloading (FEROXBFER1)
   FADH2 + 2 Ferrioxamine-B-fe => FAD + 2 Fe2+ + 2 Ferrioxamine-B + 2 H+  (cytosol)
   Genes: ubiB [STM3979]

104. Ferrioxamine Fe III reduction and offloading (FEROXBFER2)
   2 Ferrioxamine-B-fe + Reduced FMN => 2 Fe2+ + 2 Ferrioxamine-B + FMN + 2 H+  (cytosol)
   Genes: ubiB [STM3979]

105. Ferrioxamine Fe III reduction and offloading (FEROXBFER3)
   2 Ferrioxamine-B-fe + Reduced riboflavin => 2 Fe2+ + 2 Ferrioxamine-B + 2 H+ + Riboflavin  (cytosol)
   Genes: ubiB [STM3979]

106. Ferrioxamine Fe III reduction and offloading (FEROXEFER1)
   FADH2 + 2 Ferrioxamine-E-fe => FAD + 2 Fe2+ + 2 Ferrioxamine-E + 2 H+  (cytosol)
   Genes: ubiB [STM3979]

107. Ferrioxamine Fe III reduction and offloading (FEROXEFER2)
   2 Ferrioxamine-E-fe + Reduced FMN => 2 Fe2+ + 2 Ferrioxamine-E + FMN + 2 H+  (cytosol)
   Genes: ubiB [STM3979]

108. Ferrioxamine Fe III reduction and offloading (FEROXEFER3)
   2 Ferrioxamine-E-fe + Reduced riboflavin => 2 Fe2+ + 2 Ferrioxamine-E + 2 H+ + Riboflavin  (cytosol)
   Genes: ubiB [STM3979]

109. Ferrioxamine Fe III reduction and offloading (FEROXGFER1)
   FADH2 + 2 Ferrioxamine-G-fe => FAD + 2 Fe2+ + 2 Ferrioxamine-G + 2 H+  (cytosol)
   Genes: ubiB [STM3979]

110. Ferrioxamine Fe III reduction and offloading (FEROXGFER2)
   2 Ferrioxamine-G-fe + Reduced FMN => 2 Fe2+ + 2 Ferrioxamine-G + FMN + 2 H+  (cytosol)
   Genes: ubiB [STM3979]

111. Ferrioxamine Fe III reduction and offloading (FEROXGFER3)
   2 Ferrioxamine-G-fe + Reduced riboflavin => 2 Fe2+ + 2 Ferrioxamine-G + 2 H+ + Riboflavin  (cytosol)
   Genes: ubiB [STM3979]

112. Cadmium (Cd+2) ABC transporter (periplasm) (CD2abcpp), EC 3.6.3.46, 3.6.3.3
   ATP [cytosol] + Cadmium [cytosol] + H2O [cytosol] => ADP [cytosol] + Cadmium [periplasm] + H+ [cytosol] + Phosphate [cytosol]
   Genes: zntA [STM3576]

113. Cadmium (+2) transport in via permease (no H+) (CD2tpp)
   Cadmium [periplasm] => Cadmium [cytosol]
   Genes: ygiE [STM3190]

114. Cadmium (Cd+2) transport out via proton antiport (periplasm) (CD2t3pp)
   Cadmium [cytosol] + H+ [periplasm] => Cadmium [periplasm] + H+ [cytosol]
   Genes: ybgR [STM0758] or yiiP [STM4061]

115. Cobalt (Co+2) ABC transporter (periplasm) (COBALT2abcpp)
   ATP [cytosol] + Co2+ [cytosol] + H2O [cytosol] => ADP [cytosol] + Co2+ [periplasm] + H+ [cytosol] + Phosphate [cytosol]
   Genes: zntA [STM3576]

116. Cobalt transport in via permease (no H+) (COBALT2tpp_copy1)
   Co2+ [periplasm] => Co2+ [cytosol]
   Genes: ygiE [STM3190] or corA [STM3952]

117. Cobalt (Co+2) transport out via proton antiport (periplasm) (COBALT2t3pp)
   Co2+ [cytosol] + H+ [periplasm] => Co2+ [periplasm] + H+ [cytosol]
   Genes: yiiP [STM4061] or ybgR [STM0758]

118. Cobalt II transport via ABC system periplasm I (Cobalt2abcppI)
   ATP [cytosol] + Co2+ [periplasm] + H2O [cytosol] => ADP [cytosol] + Co2+ [cytosol] + H+ [cytosol] + Phosphate [cytosol]
   Genes: cbiM [STM2023] and cbiN [STM2022] and cboQ [STM2021] and cbiO [STM2020]

119. Cobalt transport in via permease (no H+) (COBALT2tpp_copy2)
   Co2+ [periplasm] <=> Co2+ [cytosol]
   Genes: cbiM [STM2023] and cbiN [STM2022]

120. Potassium ABC transporter (periplasm) (Kabcpp), EC 3.6.3.10, 3.6.3.12
   ATP [cytosol] + H2O [cytosol] + Potassium [periplasm] => ADP [cytosol] + H+ [cytosol] + Potassium [cytosol] + Phosphate [cytosol]
   Genes: kdpA [STM0706] and kdpB [STM0705] and kdpC [STM0704]

121. Potassium transport out via proton antiport (periplasm) (Kt3pp)
   H+ [periplasm] + Potassium [cytosol] => H+ [cytosol] + Potassium [periplasm]
   Genes: kefB [STM3457] or kefC [STM0086] or chaA [STM1771] or mdfA [STM0866]

122. Potassium transport in via proton symport (periplasm) (Kt2pp)
   H+ [periplasm] + Potassium [periplasm] => H+ [cytosol] + Potassium [cytosol]
   Genes: kup [STM3880] or (sapD [STM1695] and trkA [STM3409] and trkH [STM3986])

123. Manganese (Mn+2) transport out via proton antiport (periplasm) (MN2t3pp)
   H+ [periplasm] + Manganese [cytosol] => H+ [cytosol] + Manganese [periplasm]
   Genes: yiiP [STM4061] or ybgR [STM0758]

124. Manganese transport in via permease (no H+) (MN2tpp)
   Manganese [periplasm] => Manganese [cytosol]
   Genes: ygiE [STM3190]

125. Manganese Mn2 transport via ABC system periplasm (MNabc_1), EC 3.6.3.35
   ATP [cytosol] + H2O [cytosol] + Manganese [periplasm] => ADP [cytosol] + H+ [cytosol] + Manganese [cytosol] + Phosphate [cytosol]
   Genes: sitA [STM2861] and sitB [STM2862] and sitC [STM2863] and sitD [STM2864]

126. Nickle (Ni+2) ABC transporter (periplasm) (NI2abcpp), EC 3.6.3.24
   ATP [cytosol] + H2O [cytosol] + Nickel [cytosol] => ADP [cytosol] + H+ [cytosol] + Nickel [periplasm] + Phosphate [cytosol]
   Genes: zntA [STM3576]

127. Nickel (+2) transport in via permease (no H+) (NI2tpp)
   Nickel [periplasm] => Nickel [cytosol]
   Genes: corA [STM3952] or nxiA [STM2783]

128. Nickle (Ni+2) transport out via proton antiport (periplasm) (NI2t3pp)
   H+ [periplasm] + Nickel [cytosol] => H+ [cytosol] + Nickel [periplasm]
   Genes: yiiP [STM4061] or ybgR [STM0758]

129. Nickel transport via ABC system (uptake, periplasm) (NI2uabcpp), EC 3.6.3.24
   ATP [cytosol] + H2O [cytosol] + Nickel [periplasm] => ADP [cytosol] + H+ [cytosol] + Nickel [cytosol] + Phosphate [cytosol]
   Genes: mgtA [STM4456] or (STM1255 and STM1256 and STM1257 and STM1258 and STM1259)

130. Nitrite transport in via proton symport, reversible (periplasm) (NO2t2rpp)
   H+ [periplasm] + Nitrite [periplasm] <=> H+ [cytosol] + Nitrite [cytosol]
   Genes: narK [STM1765] or nirC [STM3476]

131. Nitrate transport in via nitrite antiport (periplasm) (NO3t7pp)
   Nitrite [cytosol] + Nitrate [periplasm] => Nitrite [periplasm] + Nitrate [cytosol]
   Genes: narK [STM1765] or narU [STM1576]

132. Zinc (Zn+2) ABC transporter, efflux (periplasm) (ZN2abcpp), EC 3.6.3.5
   ATP [cytosol] + H2O [cytosol] + Zinc [cytosol] => ADP [cytosol] + H+ [cytosol] + Phosphate [cytosol] + Zinc [periplasm]
   Genes: zntA [STM3576]

133. Zinc transport in via permease (no H+) (ZN2tpp)
   Zinc [periplasm] => Zinc [cytosol]
   Genes: ygiE [STM3190]

134. Zinc (Zn+2) transport out via proton antiport (periplasm) (ZN2t3pp)
   H+ [periplasm] + Zinc [cytosol] => H+ [cytosol] + Zinc [periplasm]
   Genes: ybgR [STM0758] or yiiP [STM4061]

135. Zinc (Zn+2) transport via ABC system (periplasm) (ZNabcpp), EC 3.6.3.5
   ATP [cytosol] + H2O [cytosol] + Zinc [periplasm] => ADP [cytosol] + H+ [cytosol] + Phosphate [cytosol] + Zinc [cytosol]
   Genes: znuA [STM1891] and znuB [STM1893] and znuC [STM1892_S]